tRNA modification GTPase MnmE (gene MNME, UniProt Q1JLX3, HMDBP13536)

Organism: Streptococcus pyogenes MGAS9429
EC: 3.6.-.-
Specific function: Exhibits a very high intrinsic GTPase hydrolysis rate. Involved in the addition of a carboxymethylaminomethyl (cmnm) group at the wobble position (U34) of certain tRNAs, forming tRNA-cmnm(5)s(2)U34.
Domains: MMR_HSR1 (PF01926), TrmE_N (PF10396), MnmE_helical (PF12631)

Associated metabolites:
Formyltetrahydrofolate

Gene Ontology:
Biological process: tRNA modification
Cellular component: cytoplasm
Molecular function: metal ion binding; GTPase activity; GTP binding

References:
PMID 16636287